Current Aspects on the Pathophysiology of Bone Metabolic Defects during Progression of Scoliosis in Neurofibromatosis Type 1
Current Aspects on the Pathophysiology of Bone Metabolic Defects during Progression of Scoliosis in Neurofibromatosis Type 1. Angelos Kaspiris, et al. J Clin Med. 2022 Jan;11(2):444. PMC8781800, F3

Nf is a negative regulator of TGF-β1 signaling pathway. Inhibition of Nf activity was associated with p21-Ras-dependent hyperactivation of the canonical TGFβ1-Smad pathway that resulted in increased expression of TGF-β1 potentiating osteoclastic activation (red arrows) and inhibiting osteoblastic differentiation (green arrow) via MMP-2/MMP-9 proteolytic activation of the latent TGF-β1 (prodomain structure of TGF-β1). The model has been proposed by Rhodes et al. [] describing the NF1-associated skeletal deformities mediated by the pathological cycle of increased TGFβ1-Smad signaling. HSC, Hematopoietic stem cells; MMP-2, -9, Matrix metalloproteinases 2, 9; NF1, Neurofibromatosis type 1; TGF-β1, Transforming growth factor beta 1.

Candidate Homo sapiens genes, from OCR of the figure and alias matching: NF1, SMAD2, SMAD3, SMAD4
